RNA-binding protein 27
KEGG ortholog K13193
Symbol: RBM27

Genes in model organisms
Homo sapiens (human): RBM27-POU4F3, RBM27
Mus musculus (house mouse): Rbm27
Rattus norvegicus (rat): Rbm27
